Candidate Homo sapiens genes, from OCR of the figure and alias matching: GC, PRKG1

Caption: CO signaling cascade and small molecules used to modulate this pathway. Endogenous carbon monoxide is generated by heme oxygenase (HO). In cells CO reacts with hemeproteins. One of the CO receptors is the guanylyl cyclase (GC) that produces the intracellular messenger cyclic GMP (cGMP). cGMP interacts with the cGMP-dependent protein kinase (PKG), which phosphorylates multiple substrates, and participates in signal propagation. The carbon monoxide donor provides an exogenous source of CO. The natural HO substrate hemin increases CO production because conversion of heme into biliverdin represents the rate-limiting step in heme degradation []. The activator of soluble guanylyl cyclase binds to GC, and induces enzyme activation in the absence of CO. The cell permeable analog of cGMP diffuses across the plasma membrane, and thus, activates cGMP-dependent signaling.
Paper: Carbon monoxide down-regulates α4β1 integrin-specific ligand binding and cell adhesion: a possible mechanism for cell mobilization. Alexandre Chigaev, et al. BMC Immunol. 2014;15:52. PMC4221689, F1
Pathway figure: CO signaling cascade and small molecules used to modulate this pathway
